JAK/STAT signaling pathway
Organism: Drosophila melanogaster
Source: FlyPhoneDB

Ligand -> receptor pairs (+ joins subunits):
1. upd1 -> dome
2. upd2 -> dome
3. upd3 -> dome

Ligand-side genes: upd1; upd2; upd3
Receptor genes: dome (Cytokine receptor)